A biosynthetic gene cluster
Organism: Kamptonema sp. PCC 6506 (NCBI taxon 272129)
Biosynthetic class: ribosomal, RiPP
Locus: CACA01000374.1, positions 17114-23279. Evidence linking the locus to the compound: Enzymatic assays
Annotation: completeness unknown, quality questionable, entry retired (validation failed).

Genes, in cluster order
- kspN (OSCI_4120019, CBN59340.1): N-acyltransferse
- OSCI_4120020 (CBN59341.1): hypothetical protein
- kspA (OSCI_4120021, CBN59342.1): Precursor peptide. predicted role: biosynthetic; domains TIGR03793
- kspM (OSCI_4120022, CBN59343.1): LanM-type lanthionine synthetase. predicted role: biosynthetic; domains LANC_like, DUF4135
- kspR (OSCI_4120023, CBN59344.1): arginase

References: PMID 35027450, doi:10.1073/pnas.2113120119

This cluster makes kamptornamide (MIBiG BGC0002627).

Compounds
- kamptornamide: C89H155N25O26S, 2023.4350 Da; SMILES NCCCC(NC(C(NC(C(CCCNC(CCCCCCCCCCC)=O)N)=O)CCCN)=O)C(NCC(NCC(NC(C(NC(C(NC(C(NC(C(NC(C(NC(C1C)C(NC(CC(N)=O)C(NC(C(N(CCC2)C2C(NCC(NC(C(N3CCCC3C(NCC(NC(C(NC(CC(N)=O)C(O)=O)=O)CS1)=O)=O)=O)C(C)C)=O)=O)=O)C(C)O)=O)=O)=O)C(C)CC)=O)C(C)C)=O)CCCN)=O)CO)=O)CO)=O)=O)=O; structure evidence: Mass spectrometry [doi:10.1073/pnas.2113120119]; database ids npatlas:NPA036474